1-(2-methylbenzoxazol-6-yl)-3-(1,5)naphthyridin-4-yl urea
Homo sapiens, Comparative Toxicogenomics Database, MeSH C420062

Interactions in context:
- 1-(2-methylbenzoxazol-6-yl)-3-(1,5)naphthyridin-4-yl urea binds to and results in decreased activity of HCRTR1 protein (PMID 11459658)
